Acetylcysteine (part 7 of 23)
Homo sapiens, Comparative Toxicogenomics Database, MeSH D000111

- Acetylcysteine inhibits the reaction [Uric Acid results in increased secretion of IL1B protein] (PMID 18403674)
- Acetylcysteine inhibits the reaction [Vehicle Emissions results in increased expression of IL1B protein] (PMID 22867088)
- Acetylcysteine inhibits the reaction [xanthohumol results in increased expression of IL1B protein] (PMID 31629901)
- Acetylcysteine promotes the reaction [Particulate Matter results in increased expression of IL1B mRNA] (PMID 21703343)
- Acetylcysteine promotes the reaction [titanium dioxide results in increased secretion of IL1B protein] (PMID 30320338)
- Quercetin promotes the reaction [Acetylcysteine inhibits the reaction [Lipopolysaccharides results in increased secretion of IL1B protein]] (PMID 34791735)
- Acetylcysteine inhibits the reaction [Mercuric Chloride inhibits the reaction [IL2 protein results in increased phosphorylation of MAPK1 protein]] (PMID 22910795)
- Acetylcysteine inhibits the reaction [Mercuric Chloride inhibits the reaction [IL2 protein results in increased phosphorylation of MAPK3 protein]] (PMID 22910795)
- Acetylcysteine inhibits the reaction [Mercuric Chloride results in decreased activity of IL2 protein] (PMID 22910795)
- [Acetylcysteine results in decreased abundance of Reactive Oxygen Species] which results in decreased expression of IL2 mRNA (PMID 22429591)
- Acetylcysteine inhibits the reaction [Cadmium Chloride results in increased expression of IL3 protein] (PMID 26138014)
- Acetylcysteine promotes the reaction [Soot results in increased expression of IL33 mRNA] (PMID 35776887)
- Acetylcysteine inhibits the reaction [Cadmium Chloride results in increased expression of IL4 protein] (PMID 26138014)
- Acetylcysteine inhibits the reaction [Particulate Matter results in increased expression of IL4R mRNA] (PMID 29753051)
- Acetylcysteine inhibits the reaction [Cadmium Chloride results in increased expression of and results in increased secretion of IL5 protein] (PMID 26138014)
- [Acetylcysteine co-treated with Ascorbic Acid] inhibits the reaction [Vehicle Emissions results in increased expression of IL6 mRNA] (PMID 32810504)
- Acetylcysteine inhibits the reaction [2,3,5-trichloro-6-phenyl-(1,4)benzoquinone results in increased expression of IL6 protein] (PMID 35349355)
- Acetylcysteine inhibits the reaction [Acrolein promotes the reaction [Lipopolysaccharides results in increased expression of IL6 mRNA]] (PMID 36055550)
- Acetylcysteine inhibits the reaction [Acrolein results in increased expression of IL6 mRNA] (PMID 36055550)
- Acetylcysteine inhibits the reaction [Asbestos, Crocidolite results in increased secretion of IL6 protein] (PMID 10022265, 21762757, 9378980)
- Acetylcysteine inhibits the reaction [bisphenol A promotes the reaction [Selenium deficiency results in increased expression of IL6 mRNA]] (PMID 37422542)
- Acetylcysteine inhibits the reaction [bisphenol A promotes the reaction [Selenium deficiency results in increased expression of IL6 protein]] (PMID 37422542)
- Acetylcysteine inhibits the reaction [cadmium acetate results in increased secretion of IL6 protein] (PMID 27427241)
- Acetylcysteine inhibits the reaction [Cadmium Chloride results in increased expression of and results in increased secretion of IL6 protein] (PMID 35122928)
- Acetylcysteine inhibits the reaction [calcium silicate results in increased secretion of IL6 protein] (PMID 21762757)
- Acetylcysteine inhibits the reaction [Chlorine results in decreased secretion of IL6 protein] (PMID 35065218)
- Acetylcysteine inhibits the reaction [Coal Ash results in increased expression of IL6 mRNA] (PMID 9651185)
- Acetylcysteine inhibits the reaction [cobaltous chloride results in increased secretion of IL6 protein] (PMID 21533553, 21779360)
- Acetylcysteine inhibits the reaction [Lipopolysaccharides promotes the reaction [Acrolein results in increased expression of IL6 mRNA]] (PMID 36055550)
- Acetylcysteine inhibits the reaction [Lipopolysaccharides results in increased expression of IL6 mRNA] (PMID 21424515)
- Acetylcysteine inhibits the reaction [methylmercuric chloride results in increased expression of IL6 mRNA] (PMID 27917510)
- Acetylcysteine inhibits the reaction [Particulate Matter results in increased expression of IL6 mRNA] (PMID 20801209, 26160521, 29753051)
- Acetylcysteine inhibits the reaction [Particulate Matter results in increased expression of IL6 protein] (PMID 17922515)
- Acetylcysteine inhibits the reaction [sodium arsenite results in increased expression of IL6 mRNA] (PMID 24570342)
- Acetylcysteine inhibits the reaction [sodium arsenite results in increased secretion of IL6 protein] (PMID 27427241)
- Acetylcysteine inhibits the reaction [TGFB1 protein results in increased expression of IL6 protein] (PMID 16757516)
- Acetylcysteine inhibits the reaction [TGFB1 protein results in increased secretion of IL6 protein] (PMID 21131394)
- Acetylcysteine inhibits the reaction [Tobacco Smoke Pollution results in increased expression of IL6 mRNA] (PMID 33146789)
- Acetylcysteine inhibits the reaction [Vehicle Emissions results in increased expression of IL6 mRNA] (PMID 26160521)
- Acetylcysteine inhibits the reaction [Vehicle Emissions results in increased expression of IL6 protein] (PMID 17922515)
- Acetylcysteine inhibits the reaction [zinc chloride results in increased secretion of IL6 protein] (PMID 27427241)
- Acetylcysteine inhibits the reaction [Particulate Matter results in decreased expression of IL7R mRNA alternative form] (PMID 35303175)
- Acetylcysteine inhibits the reaction [Glucose results in increased expression of INS protein] (PMID 16505238)
- Acetylcysteine inhibits the reaction [tributyltin promotes the reaction [Glucose results in increased secretion of INS protein]] (PMID 28180948)
- Acetylcysteine inhibits the reaction [Pyruvaldehyde results in decreased phosphorylation of INSR protein] (PMID 22917016)
- Acetylcysteine inhibits the reaction [nickel sulfate results in increased expression of IRF1 protein] (PMID 20525893)
- Acetylcysteine inhibits the reaction [benz(a)anthracene results in increased expression of ITGA2 mRNA] (PMID 21635667)
- Acetylcysteine inhibits the reaction [benzo(k)fluoranthene results in increased expression of ITGA2 mRNA] (PMID 21635667)
- Acetylcysteine inhibits the reaction [indeno(1,2,3-cd)pyrene results in increased expression of ITGA2 mRNA] (PMID 21635667)
- Acetylcysteine inhibits the reaction [Tetradecanoylphorbol Acetate results in increased expression of ITGA2B protein] (PMID 20523355)
- Acetylcysteine inhibits the reaction [THPO protein results in increased expression of ITGA2B protein] (PMID 20523355)
- Acetylcysteine inhibits the reaction [3-phenoxybenzoic acid inhibits the reaction [Tretinoin results in increased expression of ITGAM mRNA]] (PMID 29945211)
- Acetylcysteine inhibits the reaction [cypermethrin inhibits the reaction [Tretinoin results in increased expression of ITGAM mRNA]] (PMID 29945211)
- Acetylcysteine inhibits the reaction [DDT results in increased expression of ITGB1 mRNA] (PMID 24820114)
- Acetylcysteine inhibits the reaction [Tetradecanoylphorbol Acetate results in increased expression of ITGB3 protein] (PMID 20523355)
- Acetylcysteine inhibits the reaction [THPO protein results in increased expression of ITGB3 protein] (PMID 20523355)
- Acetylcysteine inhibits the reaction [Particulate Matter results in increased expression of JAG1 mRNA] (PMID 20974985)
- Acetylcysteine inhibits the reaction [Vehicle Emissions results in increased expression of JAG1 mRNA] (PMID 20974985)
- Acetylcysteine inhibits the reaction [DDT results in increased phosphorylation of JAK1 protein] (PMID 24820114)
- Acetylcysteine inhibits the reaction [Silicon Dioxide results in increased phosphorylation of JAK2 protein] (PMID 29894800)
- Acetylcysteine inhibits the reaction [thymoquinone results in decreased phosphorylation of JAK2 protein] (PMID 34627931)
- Acetylcysteine inhibits the reaction [2-aminodiphenyl results in increased phosphorylation of and results in increased expression of JUN protein] (PMID 22288910)
- Acetylcysteine inhibits the reaction [3-(2-hydroxy-4-(1,1-dimethylheptyl)phenyl)-4-(3-hydroxypropyl)cyclohexanol results in increased phosphorylation of JUN protein] (PMID 32540572)
- Acetylcysteine inhibits the reaction [8-bromo-7-methoxychrysin results in increased expression of JUN protein] (PMID 20632440)
- Acetylcysteine inhibits the reaction [afimoxifene results in increased phosphorylation of JUN protein] (PMID 19935718)
- Acetylcysteine inhibits the reaction [Arsenic Trioxide results in increased phosphorylation of JUN protein] (PMID 18633430)
- Acetylcysteine inhibits the reaction [arsenite results in increased expression of JUN protein] (PMID 22260869)
- Acetylcysteine inhibits the reaction [benz(a)anthracene results in increased expression of JUN mRNA] (PMID 21635667)
- Acetylcysteine inhibits the reaction [benzo(k)fluoranthene results in increased expression of JUN mRNA] (PMID 21635667)
- Acetylcysteine inhibits the reaction [Cadmium Chloride results in increased expression of JUN] (PMID 9043100)
- Acetylcysteine inhibits the reaction [[Copper co-treated with Disulfiram] results in increased phosphorylation of JUN protein] (PMID 23033007)
- Acetylcysteine inhibits the reaction [darinaparsin results in increased phosphorylation of JUN protein] (PMID 18633430)
- Acetylcysteine inhibits the reaction [Hydrogen Peroxide promotes the reaction [Niclosamide results in increased phosphorylation of JUN protein]] (PMID 24750999)
- Acetylcysteine inhibits the reaction [Hydrogen Peroxide results in increased expression of JUN] (PMID 8853906)
- Acetylcysteine inhibits the reaction [Hydrogen Peroxide results in increased expression of JUN protein] (PMID 19038359)
- Acetylcysteine inhibits the reaction [Hydrogen Peroxide results in increased expression of JUN protein modified form] (PMID 19038359)
- Acetylcysteine inhibits the reaction [indeno(1,2,3-cd)pyrene results in increased expression of JUN mRNA] (PMID 21635667)
- Acetylcysteine inhibits the reaction [Indican results in increased expression of JUN protein] (PMID 39105397)
- Acetylcysteine inhibits the reaction [Morphine results in increased phosphorylation of and results in increased activity of JUN protein] (PMID 19292871)
- Acetylcysteine inhibits the reaction [Niclosamide results in increased phosphorylation of JUN protein] (PMID 24750999)
- Acetylcysteine inhibits the reaction [Silicon Dioxide results in increased phosphorylation of JUN protein] (PMID 35689653)
- Acetylcysteine inhibits the reaction [sodium arsenite results in increased expression of JUN protein] (PMID 20654705)
- Acetylcysteine inhibits the reaction [sodium arsenite results in decreased expression of KCNQ5 mRNA] (PMID 31004932)
- Acetylcysteine inhibits the reaction [Dinitrochlorobenzene results in increased expression of KEAP1 protein] (PMID 19033392)
- Acetylcysteine inhibits the reaction [Indomethacin inhibits the reaction [KEAP1 protein binds to NFE2L2 protein]] (PMID 11909699)
- Acetylcysteine inhibits the reaction [Hydrogen Peroxide affects the localization of KIF2C protein] (PMID 28343997)
- Acetylcysteine inhibits the reaction [Cadmium Chloride results in increased secretion of KITLG protein] (PMID 26138014)
- Acetylcysteine inhibits the reaction [Indican results in decreased expression of KL mRNA] (PMID 21389697)
- Acetylcysteine inhibits the reaction [Indican results in decreased expression of KL protein] (PMID 21389697)
- Acetylcysteine inhibits the reaction [SOD2 protein affects the expression of KLK3 mRNA] (PMID 18829485)
- Acetylcysteine inhibits the reaction [[Vehicle Emissions results in increased abundance of Particulate Matter] which results in increased expression of KMT2A protein] (PMID 31551408)
- Acetylcysteine inhibits the reaction [manumycin results in decreased activity of KRAS protein] (PMID 19409983)
- Acetylcysteine inhibits the reaction [titanium dioxide results in decreased expression of KRT6A mRNA] (PMID 20932892)
- Acetylcysteine inhibits the reaction [Vitamin K 3 results in increased phosphorylation of KRT8 protein] (PMID 15939799)
- Acetylcysteine inhibits the reaction [4-hydroxy-2-nonenal results in increased expression of LAMP1 protein] (PMID 35550146)
- Acetylcysteine inhibits the reaction [Arsenic Trioxide results in increased expression of LAMP1 mRNA] (PMID 29307831)
- Acetylcysteine inhibits the reaction [[Cadmium Chloride results in increased abundance of Cadmium] which results in increased expression of LAMP1 mRNA] (PMID 31319114)
- Acetylcysteine inhibits the reaction [2,3',4,4',5-pentachlorobiphenyl results in increased expression of LDHA mRNA] (PMID 30821169, 31251971)
- Acetylcysteine inhibits the reaction [2,4,5,2',4',5'-hexachlorobiphenyl results in increased expression of LDHA mRNA] (PMID 30821169)
- Acetylcysteine inhibits the reaction [3,4,5,3',4'-pentachlorobiphenyl results in increased expression of LDHA mRNA] (PMID 30821169)
- Acetylcysteine inhibits the reaction [3-monochloropropane-1, 2 diol ester results in increased secretion of LDHA protein] (PMID 38408632)
- Acetylcysteine inhibits the reaction [DDT results in increased expression of LDHA mRNA] (PMID 31724279)
- Acetylcysteine inhibits the reaction [icaritin results in decreased expression of LDHA protein] (PMID 38431053)
- Acetylcysteine inhibits the reaction [Arsenic Trioxide results in increased expression of LINC-ROR mRNA] (PMID 32017938)
- Acetylcysteine inhibits the reaction [arsenite results in increased expression of LINC-ROR mRNA] (PMID 32030632)
- Acetylcysteine inhibits the reaction [[Paraquat co-treated with Maneb] results in increased phosphorylation of LRRK2 protein] (PMID 34897981)
- Acetylcysteine inhibits the reaction [elesclomol results in increased expression of MALAT1 mRNA] (PMID 18723479)
- Acetylcysteine inhibits the reaction [2',4'-dihydroxy-6'-methoxy-3',5'-dimethylchalcone results in increased lipidation of and results in increased localization of MAP1LC3B protein] (PMID 38521250)
- Acetylcysteine inhibits the reaction [Acrolein results in increased lipidation of MAP1LC3B protein] (PMID 34238121)
- Acetylcysteine inhibits the reaction [Apigenin results in increased expression of MAP1LC3B protein modified form] (PMID 29247770)
- Acetylcysteine inhibits the reaction [Arsenic Trioxide results in increased expression of MAP1LC3B mRNA] (PMID 29307831)
- Acetylcysteine inhibits the reaction [Artesunate results in increased lipidation of MAP1LC3B protein] (PMID 33002460)
- Acetylcysteine inhibits the reaction [aumolertinib results in increased lipidation of MAP1LC3B protein] (PMID 34219533)
- Acetylcysteine inhibits the reaction [butein results in increased lipidation of MAP1LC3B protein] (PMID 35130734)
- Acetylcysteine inhibits the reaction [[Cadmium Chloride results in increased abundance of Cadmium] which results in increased metabolism of MAP1LC3B protein] (PMID 31319114)
- Acetylcysteine inhibits the reaction [cryptotanshinone results in increased expression of MAP1LC3B protein] (PMID 28600121)
- Acetylcysteine inhibits the reaction [Deuterium Oxide results in increased expression of and results in increased lipidation of MAP1LC3B protein] (PMID 37751786)
- Acetylcysteine inhibits the reaction [di-2-pyridylketone-4,4-dimethyl-3-thiosemicarbazone promotes the reaction [bafilomycin A1 results in increased expression of MAP1LC3B protein]] (PMID 25301941)
- Acetylcysteine inhibits the reaction [dimethyl alpha-ketoglutarate results in increased lipidation of MAP1LC3B protein] (PMID 36111830)
- Acetylcysteine inhibits the reaction [di-n-propyldithiocarbamate results in increased expression of and results in increased lipidation of MAP1LC3B protein] (PMID 32687844)
- Acetylcysteine inhibits the reaction [hydroquinone results in increased lipidation of MAP1LC3B protein] (PMID 37148176)
- Acetylcysteine inhibits the reaction [ovatodiolide results in increased lipidation of MAP1LC3B protein] (PMID 38000454)
- Acetylcysteine inhibits the reaction [sodium arsenite results in increased expression of and results in increased lipidation of MAP1LC3B protein] (PMID 34861471)
- Acetylcysteine inhibits the reaction [Vorinostat results in increased cleavage of MAP1LC3B protein] (PMID 20543569)
- Acetylcysteine promotes the reaction [Cadmium Chloride results in increased expression of MAP1LC3B protein] (PMID 34580807)
- Cadmium Chloride promotes the reaction [Acetylcysteine results in increased expression of MAP1LC3B protein] (PMID 34580807)
- Cadmium Chloride promotes the reaction [Acetylcysteine results in increased expression of MAP1LC3B protein modified form] (PMID 34580807)
- Acetylcysteine inhibits the reaction [bisphenol A results in increased expression of MAP1LC3B2 mRNA] (PMID 34439521)
- Acetylcysteine inhibits the reaction [Particulate Matter results in decreased expression of MAP2 mRNA] (PMID 28153600)
- Acetylcysteine inhibits the reaction [Cadmium Chloride results in increased phosphorylation of MAP2K1 protein] (PMID 18703135)
- Acetylcysteine inhibits the reaction [Cadmium Chloride results in increased phosphorylation of MAP2K2 protein] (PMID 18703135)
- Acetylcysteine inhibits the reaction [Cadmium Chloride results in increased phosphorylation of MAP2K3 protein] (PMID 18703135)
- Acetylcysteine inhibits the reaction [Cadmium Chloride results in increased phosphorylation of MAP2K4 protein] (PMID 18703135)
- Acetylcysteine inhibits the reaction [Cadmium Chloride results in increased phosphorylation of MAP2K6 protein] (PMID 18703135)
- Acetylcysteine inhibits the reaction [bisphenol A results in increased phosphorylation of MAP3K5 protein] (PMID 33039870)
- Acetylcysteine inhibits the reaction [Cadmium Chloride results in increased phosphorylation of MAP3K5 protein] (PMID 18703135)
- Acetylcysteine inhibits the reaction [indole-3-carbinol results in decreased expression of and results in increased phosphorylation of MAP3K5 protein] (PMID 33118390)
- Acetylcysteine inhibits the reaction [platycodin D affects the phosphorylation of and results in increased activity of MAP3K5 protein] (PMID 22784044)
- Acetylcysteine inhibits the reaction [Quercetin results in decreased phosphorylation of and results in increased activity of MAP3K5 protein] (PMID 20083342)
- 2-(2-amino-3-methoxyphenyl)-4H-1-benzopyran-4-one inhibits the reaction [Acetylcysteine results in increased activity of and results in increased phosphorylation of MAPK1 protein] (PMID 21055460)
- 2-(2-amino-3-methoxyphenyl)-4H-1-benzopyran-4-one inhibits the reaction [Acetylcysteine results in increased phosphorylation of and results in increased activity of MAPK1 protein] (PMID 21135414)
- Acetylcysteine affects the reaction [[Cadmium Chloride results in increased abundance of Cadmium] which results in increased phosphorylation of MAPK1 protein] (PMID 31860779)
- Acetylcysteine inhibits the reaction [1,2,5,8-tetrahydroxy anthraquinone results in decreased phosphorylation of MAPK1 protein] (PMID 33030807)
- Acetylcysteine inhibits the reaction [1,4-naphthoquinone analog results in decreased phosphorylation of MAPK1 protein] (PMID 30871965)
- Acetylcysteine inhibits the reaction [2-aminodiphenyl results in increased phosphorylation of MAPK1 protein] (PMID 22288910, 23836369)
- Acetylcysteine inhibits the reaction [4-(methylthio)-3-butenyl isothiocyanate results in increased phosphorylation of MAPK1 protein] (PMID 29155359)
- Acetylcysteine inhibits the reaction [acacetin results in increased phosphorylation of MAPK1 protein] (PMID 36740148)
- Acetylcysteine inhibits the reaction [Aldosterone results in increased phosphorylation of and results in increased activity of MAPK1 protein] (PMID 17596522)
- Acetylcysteine inhibits the reaction [antimony trichloride results in increased phosphorylation of MAPK1 protein] (PMID 30055241)
- Acetylcysteine inhibits the reaction [Arsenic analog results in increased phosphorylation of MAPK1 protein] (PMID 24582688)
- Acetylcysteine inhibits the reaction [Arsenic Trioxide results in increased phosphorylation of MAPK1 protein] (PMID 32305283, 32683294)
- Acetylcysteine inhibits the reaction [Benzo(a)pyrene results in increased phosphorylation of MAPK1 protein] (PMID 25724548, 33421718)
- Acetylcysteine inhibits the reaction [bisphenol A results in increased phosphorylation of MAPK1 protein] (PMID 34439521)
- Acetylcysteine inhibits the reaction [Butyric Acid results in increased phosphorylation of MAPK1 protein] (PMID 28600122)
- Acetylcysteine inhibits the reaction [Cadmium Chloride results in decreased expression of and results in increased phosphorylation of MAPK1 protein] (PMID 34580807)
- Acetylcysteine inhibits the reaction [[Cadmium Chloride results in increased abundance of Cadmium] which results in increased phosphorylation of MAPK1 protein] (PMID 34510229)
- Acetylcysteine inhibits the reaction [Cadmium Chloride results in increased phosphorylation of and results in increased activity of MAPK1 protein] (PMID 18703135)
- Acetylcysteine inhibits the reaction [Cadmium Chloride results in increased phosphorylation of MAPK1 protein] (PMID 35122928)
- Acetylcysteine inhibits the reaction [Cadmium results in increased phosphorylation of MAPK1 protein] (PMID 26514923)
- Acetylcysteine inhibits the reaction [Capsaicin results in increased activity of MAPK1 protein] (PMID 17828457)
- Acetylcysteine inhibits the reaction [ceric oxide results in increased phosphorylation of MAPK1 protein] (PMID 23416263)
- Acetylcysteine inhibits the reaction [Curcumin results in increased phosphorylation of MAPK1 protein] (PMID 18357586)
- Acetylcysteine inhibits the reaction [Daunorubicin results in decreased phosphorylation of MAPK1 protein] (PMID 34963561)
- Acetylcysteine inhibits the reaction [DDT results in increased phosphorylation of MAPK1 protein] (PMID 31724279)
- Acetylcysteine inhibits the reaction [Diethylhexyl Phthalate results in increased phosphorylation of MAPK1 protein] (PMID 28065941)
- Acetylcysteine inhibits the reaction [dihydromyricetin results in increased phosphorylation of MAPK1 protein] (PMID 27539140)
- Acetylcysteine inhibits the reaction [Dinitrochlorobenzene results in decreased phosphorylation of MAPK1 protein] (PMID 18495191)
- Acetylcysteine inhibits the reaction [dorsomorphin results in decreased phosphorylation of MAPK1 protein] (PMID 31900833)
- Acetylcysteine inhibits the reaction [ellipticine results in increased phosphorylation of MAPK1 protein] (PMID 21843585)
- Acetylcysteine inhibits the reaction [Etoposide results in increased phosphorylation of MAPK1 protein] (PMID 16014620)
- Acetylcysteine inhibits the reaction [Fenretinide results in increased phosphorylation of MAPK1 protein] (PMID 25246272)
- Acetylcysteine inhibits the reaction [Homocysteine results in increased phosphorylation of MAPK1 protein] (PMID 16251475)
- Acetylcysteine inhibits the reaction [Hydrogen Peroxide results in decreased activity of MAPK1 protein] (PMID 23370007)
- Acetylcysteine inhibits the reaction [Hydrogen Peroxide results in increased phosphorylation of MAPK1 protein] (PMID 14623829, 19038359, 31313457)
- Acetylcysteine inhibits the reaction [Indican results in increased phosphorylation of MAPK1 protein] (PMID 38670245)
- Acetylcysteine inhibits the reaction [[Lipopolysaccharides results in increased abundance of Reactive Oxygen Species] which results in increased phosphorylation of MAPK1 protein] (PMID 21391979)
- Acetylcysteine inhibits the reaction [Mercuric Chloride results in increased phosphorylation of MAPK1 protein] (PMID 20951154)
- Acetylcysteine inhibits the reaction [morusin results in increased phosphorylation of MAPK1 protein] (PMID 33035517)
- Acetylcysteine inhibits the reaction [Nicotine results in increased phosphorylation of MAPK1 protein] (PMID 34890707)
- Acetylcysteine inhibits the reaction [Particulate Matter results in increased phosphorylation of MAPK1 protein] (PMID 22867088, 25876056, 32745510)
- Acetylcysteine inhibits the reaction [Quinacrine results in decreased phosphorylation of MAPK1 protein] (PMID 28867437)
- Acetylcysteine inhibits the reaction [sepantronium results in decreased phosphorylation of MAPK1 protein] (PMID 31837377)
- Acetylcysteine inhibits the reaction [shikonin results in decreased phosphorylation of MAPK1 protein] (PMID 24463199)
- Acetylcysteine inhibits the reaction [tetrabromobisphenol A results in increased phosphorylation of MAPK1 protein] (PMID 30766661)
- Acetylcysteine inhibits the reaction [Tetradecanoylphorbol Acetate results in increased phosphorylation of MAPK1 protein] (PMID 15978937)
- Acetylcysteine inhibits the reaction [TGFB1 protein results in increased phosphorylation of MAPK1 protein] (PMID 39197814)
- Acetylcysteine inhibits the reaction [Thimerosal results in decreased phosphorylation of MAPK1 protein] (PMID 18495191)
- Acetylcysteine inhibits the reaction [Thiostrepton results in increased phosphorylation of MAPK1 protein] (PMID 22761781)
- Acetylcysteine inhibits the reaction [titanium dioxide results in increased phosphorylation of MAPK1 protein] (PMID 31068539)
- Acetylcysteine inhibits the reaction [TNF protein results in increased phosphorylation of MAPK1 protein] (PMID 16632126)
- Acetylcysteine inhibits the reaction [tomentosin results in decreased phosphorylation of MAPK1 protein] (PMID 30917517)
- Acetylcysteine inhibits the reaction [Vehicle Emissions results in increased phosphorylation of MAPK1 protein] (PMID 22867088)
- Acetylcysteine inhibits the reaction [withaferin A results in increased phosphorylation of MAPK1 protein] (PMID 24019090)
- Acetylcysteine results in increased activity of and results in increased phosphorylation of MAPK1 protein (PMID 21055460)
- Acetylcysteine results in increased phosphorylation of and results in increased activity of MAPK1 protein (PMID 21135414)
- Acetylcysteine inhibits the reaction [[Bortezomib co-treated with Butyrates] results in increased phosphorylation of and results in increased activity of MAPK10 protein] (PMID 15173093)
- Acetylcysteine inhibits the reaction [[Bortezomib co-treated with Vorinostat] results in increased phosphorylation of and results in increased activity of MAPK10 protein] (PMID 15173093)
- Acetylcysteine inhibits the reaction [cholix toxin, Vibrio cholerae results in increased phosphorylation of MAPK13 protein] (PMID 28087840)
- Acetylcysteine inhibits the reaction [[4-hydroxy-2-nonenal co-treated with Hydrogen Peroxide] results in increased activity of MAPK14 protein] (PMID 12684028)
- Acetylcysteine inhibits the reaction [[Arsenic Trioxide co-treated with phytosphingosine] results in increased phosphorylation of MAPK14 protein] (PMID 17237268)
- Acetylcysteine inhibits the reaction [benz(a)anthracene results in increased phosphorylation of MAPK14 protein] (PMID 21635667)
- Acetylcysteine inhibits the reaction [benzo(k)fluoranthene results in increased phosphorylation of MAPK14 protein] (PMID 21635667)
- Acetylcysteine inhibits the reaction [Cadmium Chloride results in increased phosphorylation of MAPK14 protein] (PMID 18703135)
- Acetylcysteine inhibits the reaction [cholix toxin, Vibrio cholerae results in increased phosphorylation of MAPK14 protein] (PMID 28087840)
- Acetylcysteine inhibits the reaction [Emodin promotes the reaction [Arsenic Trioxide results in increased phosphorylation of and results in increased activity of MAPK14 protein]] (PMID 14729614)
- Acetylcysteine inhibits the reaction [Homocysteine results in increased phosphorylation of MAPK14 protein] (PMID 19767766)
- Acetylcysteine inhibits the reaction [Hydrogen Peroxide results in increased phosphorylation of MAPK14 protein] (PMID 15650392)
- Acetylcysteine inhibits the reaction [icaritin results in increased phosphorylation of MAPK14 protein] (PMID 38431053)
- Acetylcysteine inhibits the reaction [indeno(1,2,3-cd)pyrene results in increased phosphorylation of MAPK14 protein] (PMID 21635667)
- Acetylcysteine inhibits the reaction [TNF protein results in increased phosphorylation of MAPK14 protein] (PMID 15650392)
- 2-(2-amino-3-methoxyphenyl)-4H-1-benzopyran-4-one inhibits the reaction [Acetylcysteine results in increased activity of and results in increased phosphorylation of MAPK3 protein] (PMID 21055460)
- 2-(2-amino-3-methoxyphenyl)-4H-1-benzopyran-4-one inhibits the reaction [Acetylcysteine results in increased phosphorylation of and results in increased activity of MAPK3 protein] (PMID 21135414)
- Acetylcysteine affects the reaction [[Cadmium Chloride results in increased abundance of Cadmium] which results in increased phosphorylation of MAPK3 protein] (PMID 31860779)
- Acetylcysteine inhibits the reaction [1,2,5,8-tetrahydroxy anthraquinone results in decreased phosphorylation of MAPK3 protein] (PMID 33030807)
- Acetylcysteine inhibits the reaction [1,4-naphthoquinone analog results in decreased phosphorylation of MAPK3 protein] (PMID 30871965)
- Acetylcysteine inhibits the reaction [2-aminodiphenyl results in increased phosphorylation of MAPK3 protein] (PMID 22288910, 23836369)
- Acetylcysteine inhibits the reaction [4-(methylthio)-3-butenyl isothiocyanate results in increased phosphorylation of MAPK3 protein] (PMID 29155359)
